Left side:
- 1,2-dihexadecanoyl-sn-glycero-3-phosphocholine: CHEBI:72999; formula C40H80NO8P, charge 0; SMILES CCCCCCCCCCCCCCCC(=O)OC[C@H](COP(=O)([O-])OCC[N+](C)(C)C)OC(=O)CCCCCCCCCCCCCCC
- an N-acylsphing-4-enine [N-acylsphingosine]: CHEBI:52639; formula C19H36NO3R, charge 0; SMILES [1*]C(=O)N[C@@H](CO)[C@H](O)/C=C/CCCCCCCCCCCCC
Right side:
- 1,2-dihexadecanoyl-sn-glycerol [1,2-dipalmitoyl-sn-glycerol]: CHEBI:82929; formula C35H68O5, charge 0; SMILES CCCCCCCCCCCCCCCC(=O)OC[C@H](CO)OC(=O)CCCCCCCCCCCCCCC
- a sphingomyelin [sphingomyelin d18:1]: CHEBI:17636; formula C24H48N2O6PR, charge 0; SMILES *C(=O)N[C@@H](COP(=O)([O-])OCC[N+](C)(C)C)[C@H](O)/C=C/CCCCCCCCCCCCC
Reaction SMILES (left to right): CCCCCCCCCCCCCCCC(=O)OC[C@H](COP(=O)([O-])OCC[N+](C)(C)C)OC(=O)CCCCCCCCCCCCCCC.[1*]C(=O)N[C@@H](CO)[C@H](O)/C=C/CCCCCCCCCCCCC>>CCCCCCCCCCCCCCCC(=O)OC[C@H](CO)OC(=O)CCCCCCCCCCCCCCC.*C(=O)N[C@@H](COP(=O)([O-])OCC[N+](C)(C)C)[C@H](O)/C=C/CCCCCCCCCCCCC
Status: approved, chemically balanced.

Enzymes curated in Swiss-Prot (4 proteins, 4 organisms):
- Homo sapiens (Human): SGMS2, Phosphatidylcholine:ceramide cholinephosphotransferase 2 (Q8NHU3; physiological direction left-to-right and right-to-left; experimental; PMID:14685263)
- Macaca fascicularis (Crab-eating macaque) (Cynomolgus monkey): SGMS2, Phosphatidylcholine:ceramide cholinephosphotransferase 2 (Q4R763; physiological direction left-to-right and right-to-left; by similarity)
- Mus musculus (Mouse): Sgms2, Phosphatidylcholine:ceramide cholinephosphotransferase 2 (Q9D4B1; physiological direction left-to-right and right-to-left; by similarity)
- Rattus norvegicus (Rat): Sgms2, Phosphatidylcholine:ceramide cholinephosphotransferase 2 (Q4JM44; physiological direction left-to-right and right-to-left; by similarity)

Literature: PMID:14685263

These participants make up RHEA:43324: 1,2-dihexadecanoyl-sn-glycero-3-phosphocholine + an N-acylsphing-4-enine = 1,2-dihexadecanoyl-sn-glycerol + a sphingomyelin
